2-(6'-Methylthio)hexylmalate (cpd17416) in ModelSEED biochemistry

formula C11H18O5S, charge -2; SMILES CSCCCCCCC(O)(CC(=O)[O-])C(=O)[O-]; InChIKey FEKMFSGDBKSRNR-UHFFFAOYSA-L

Synonyms: 2-(6'-Methylthio)hexylmalic acid; 2-(6'-methylthio)hexylmalic acid; 2-[(6'-methylsulfanyl)hexyl]malate; 2-[(6'-methylthio)hexyl]malate; 2-[(6'-methylthio)hexyl]malic acid

KEGG C17226; MetaCyc CPDQT-34

Formed in:
- H2O + Acetyl-CoA + 8-Methylthio-2-octanoic acid <=> CoA + H+ + 2-(6'-Methylthio)hexylmalate (rxn14347, EC 2.3.3.-)
- Acetyl-CoA + 8-Methylthio-2-octanoic acid => CoA + 2-(6'-Methylthio)hexylmalate (rxn31071)
Consumed in:
- 2-(6'-Methylthio)hexylmalate <=> 3-(6'-Methylthio)hexylmalate (rxn13995, EC 5.4.4.-)
- 2-(6'-Methylthio)hexylmalate <=> H2O + 2-[(2'-methylsulfanyl)hexyl]maleate (rxn44914)